MNXR181478: alcohol dehydrogenase [NAD(P)+]

Reaction: Eicosanal + NADPH = NADP(+) + levopimaradienol
Not balanced or not checked.
Compounds:
- Eicosanal (MNXM51868; chebi:196292), C20H40O, charge 0, SMILES CCCCCCCCCCCCCCCCCCCC=O
- NADPH (MNXM738702; chebi:57783), C21H26N7O17P3, charge -4, SMILES NC(=O)C1=CN([C@@H]2O[C@H](COP(=O)([O-])OP(=O)([O-])OC[C@H]3O[C@@H](N4C=NC5=C4N=CN=C5N)[C@H](OP(=O)([O-])[O-])[C@@H]3O)[C@@H](O)[C@H]2O)C=CC1
- NADP(+) (MNXM5; chebi:58349), C21H25N7O17P3, charge -3, SMILES NC(=O)C1=CC=C[N+]([C@@H]2O[C@H](COP(=O)([O-])OP(=O)([O-])OC[C@H]3O[C@@H](N4C=NC5=C4N=CN=C5N)[C@H](OP(=O)([O-])[O-])[C@@H]3O)[C@@H](O)[C@H]2O)=C1
- levopimaradienol (MNXM734877; metacycM:CPD-8705), C20H32O, charge 0, SMILES CC(C)C1=CC[C@H]2C(=C1)CCC1[C@](C)(CO)CCC[C@@]12C
EC numbers: 1.1.1.71 (alcohol dehydrogenase [NAD(P)(+)])

The same reaction in each source database:
- ModelSEED rxn36151 (alcohol dehydrogenase [NAD(P)+]; ALCOHOL-DEHYDROGENASE-NADP+-RXN.c.metaexp.CPD-7882_CPD-8705_NADP_NADPH; alcohol dehydrogenase [NAD(P)]; alcohol:NAD(P)+ oxidoreductase; aldehyde reductase (NADPH/NADH); retinal reductase): NADP + 9 H+ + levopimaradienol = NADPH + eicosanal
